Insulin-induced gene 1 protein (INSIG1, UniProt O15503)

Organism: Homo sapiens

Reactions it takes part in:
INSIG/SCAP/SREBF => SCAP/SREBF + Insulin-induced gene 1 protein

Function:
Mediates feedback control of cholesterol synthesis by controlling SCAP and HMGCR. Functions by blocking the processing of sterol regulatory element-binding proteins (SREBPs). Capable of retaining the SCAP-SREBF2 complex in the ER thus preventing it from escorting SREBPs to the Golgi. Initiates the sterol-mediated ubiquitin-mediated endoplasmic reticulum-associated degradation (ERAD) of HMGCR via recruitment of the reductase to the ubiquitin ligase, AMFR/gp78. May play a role in growth and differentiation of tissues involved in metabolic control. May play a regulatory role during G0/G1 transition of cell growth.